Phospholipid metabolism: steps and enzymes across species (part 2 of 2)

Class: Lipid metabolism. Curated in 655 organisms.

- Glycerol-3-phosphate acyltransferase 3 (EC 2.3.1.275), 3 proteins: an acyl phosphate + sn-glycerol 3-phosphate = a 1-acyl-sn-glycero-3-phosphate + phosphate
- Putative cardiolipin synthase (EC 2.7.8.41), 3 proteins: a CDP-1,2-diacyl-sn-glycerol + a 1,2-diacyl-sn-glycero-3-phospho-(1'-sn-glycerol) = a cardiolipin + CMP + H(+)
- Membrane-bound acylglycerophosphatidylinositol O-acyltransferase MBOAT7 (EC 2.3.1.-), 3 proteins: a 1-acyl-sn-glycero-3-phospho-(1D-myo-inositol) + (5Z,8Z,11Z,14Z)-eicosatetraenoyl-CoA = a 1-acyl-2-(5Z,8Z,11Z,14Z-eicosatetraenoyl)-sn-glycero-3-phospho-(1D-myo-inositol) + CoA; (5Z,8Z,11Z,14Z)-eicosatetraenoyl-CoA + 1-hexadecanoyl-sn-glycero-3-phosphocholine = 1-hexadecanoyl-2-(5Z,8Z,11Z,14Z-eicosatetraenoyl)-sn-glycero-3-phosphocholine + CoA; a 1-acyl-sn-glycero-3-phospho-(1D-myo-inositol) + an acyl-CoA = a 1,2-diacyl-sn-glycero-3-phospho-(1D-myo-inositol) + CoA; 1-octadecanoyl-sn-glycero-3-phospho-(1D-myo-inositol) + (5Z,8Z,11Z,14Z)-eicosatetraenoyl-CoA = 1-octadecanoyl-2-(5Z,8Z,11Z,14Z-eicosatetraenoyl)-sn-glycero-3-phospho-(1D-myo-inositol) + CoA
- Probable phosphatidylglycerophosphate synthase (EC 2.7.8.5), 2 proteins: a CDP-1,2-diacyl-sn-glycerol + sn-glycerol 3-phosphate = a 1,2-diacyl-sn-glycero-3-phospho-(1'-sn-glycero-3'-phosphate) + CMP + H(+)
- Lysophospholipid acyltransferase LPCAT4 (EC 2.3.1.23, 2.3.1.n6, 2.3.1.121, 2.3.1.63, 2.3.1.n7), 2 proteins: a 1-acyl-sn-glycero-3-phosphoethanolamine + an acyl-CoA = a 1,2-diacyl-sn-glycero-3-phosphoethanolamine + CoA; a 1-O-(1Z-alkenyl)-sn-glycero-3-phosphoethanolamine + an acyl-CoA = a 1-O-(1Z-alkenyl)-2-acyl-sn-glycero-3-phosphoethanolamine + CoA; a 1-acyl-sn-glycero-3-phosphocholine + an acyl-CoA = a 1,2-diacyl-sn-glycero-3-phosphocholine + CoA; a 1-acyl-sn-glycero-3-phospho-L-serine + an acyl-CoA = a 1,2-diacyl-sn-glycero-3-phospho-L-serine + CoA; a 1-O-alkyl-sn-glycero-3-phosphocholine + an acyl-CoA = a 1-O-alkyl-2-acyl-sn-glycero-3-phosphocholine + CoA; a 1-acyl-sn-glycero-3-phosphoethanolamine + octanoyl-CoA = 1-acyl-2-octanoyl-sn-glycero-3-phosphoethanolamine + CoA; a 1-acyl-sn-glycero-3-phosphoethanolamine + hexadecanoyl-CoA = 1-acyl-2-hexadecanoyl-sn-glycero-3-phosphoethanolamine + CoA; a 1-acyl-sn-glycero-3-phosphoethanolamine + octadecanoyl-CoA = 1-acyl-2-octadecanoyl-sn-glycero-3-phosphoethanolamine + CoA; a 1-acyl-sn-glycero-3-phosphoethanolamine + (9Z)-octadecenoyl-CoA = 1-acyl-2-(9Z)-octadecenoyl-sn-glycero-3-phosphoethanolamine + CoA; a 1-acyl-sn-glycero-3-phosphoethanolamine + (5Z,8Z,11Z,14Z)-eicosatetraenoyl-CoA = 1-acyl-2-(5Z,8Z,11Z,14Z)-eicosatetraenoyl-sn-glycero-3-phosphoethanolamine + CoA; a 1-O-(1Z-alkenyl)-sn-glycero-3-phosphoethanolamine + octanoyl-CoA = 1-O-(1Z)-alkenyl-2-octanoyl-sn-glycero-3-phosphoethanolamine + CoA; a 1-O-(1Z-alkenyl)-sn-glycero-3-phosphoethanolamine + hexadecanoyl-CoA = 1-O-(1Z)-alkenyl-2-hexadecanoyl-sn-glycero-3-phosphoethanolamine + CoA; a 1-O-(1Z-alkenyl)-sn-glycero-3-phosphoethanolamine + octadecanoyl-CoA = 1-O-(1Z)-alkenyl-2-octadecanoyl-sn-glycero-3-phosphoethanolamine + CoA; a 1-O-(1Z-alkenyl)-sn-glycero-3-phosphoethanolamine + (9Z)-octadecenoyl-CoA = 1-O-(1Z)-alkenyl-2-(9Z)-octadecenoyl-sn-glycero-3-phosphoethanolamine + CoA; a 1-O-(1Z-alkenyl)-sn-glycero-3-phosphoethanolamine + (5Z,8Z,11Z,14Z)-eicosatetraenoyl-CoA = 1-O-(1Z)-alkenyl-2-(5Z,8Z,11Z,14Z)-eicosatetraenoyl-sn-glycero-3-phosphoethanolamine + CoA; a 1-acyl-sn-glycero-3-phosphocholine + hexadecanoyl-CoA = 1-acyl-2-hexadecanoyl-sn-glycero-3-phosphocholine + CoA; a 1-acyl-sn-glycero-3-phosphocholine + (9Z)-octadecenoyl-CoA = a 1-acyl-2-(9Z)-octadecenoyl-sn-glycero-3-phosphocholine + CoA; 1-(9Z-octadecenoyl)-sn-glycero-3-phosphocholine + (9Z)-octadecenoyl-CoA = 1,2-di-(9Z-octadecenoyl)-sn-glycero-3-phosphocholine + CoA; (4Z,7Z,10Z,13Z,16Z,19Z)-docosahexaenoyl-CoA + 1-hexadecanoyl-sn-glycero-3-phosphocholine = 1-hexadecanoyl-2-(4Z,7Z,10Z,13Z,16Z,19Z-docosahexaenoyl)-sn-glycero-3-phosphocholine + CoA; 1-O-hexadecyl-sn-glycero-3-phosphocholine + (9Z)-octadecenoyl-CoA = 1-O-hexadecyl-2-(9Z)-octadecenoyl-sn-glycero-3-phosphocholine + CoA; 1-O-hexadecyl-sn-glycero-3-phosphocholine + (5Z,8Z,11Z,14Z)-eicosatetraenoyl-CoA = 1-O-hexadecyl-2-(5Z,8Z,11Z,14Z)-eicosatetraenoyl-sn-glycero-3-phosphocholine + CoA; 1-hexadecanoyl-sn-glycero-3-phospho-L-serine + (9Z)-octadecenoyl-CoA = 1-hexadecanoyl-2-(9Z-octadecenoyl)-sn-glycero-3-phospho-L-serine + CoA; 1-octadecanoyl-sn-glycero-3-phospho-(1'-sn-glycerol) + (9Z)-octadecenoyl-CoA = 1-octadecanoyl-2-(9Z-octadecenoyl)-sn-glycero-3-phospho-(1'-sn-glycerol) + CoA; 1-octadecanoyl-sn-glycero-3-phospho-(1'-sn-glycerol) + (5Z,8Z,11Z,14Z)-eicosatetraenoyl-CoA = 1-octadecanoyl-2-(5Z,8Z,11Z,14Z-eicosatetraenoyl)-sn-glycero-3-phospho-(1'-sn-glycerol) + CoA; 2-hexadecanoyl-sn-glycero-3-phosphocholine + hexadecanoyl-CoA = 1,2-dihexadecanoyl-sn-glycero-3-phosphocholine + CoA; 2-(9Z-octadecenoyl)-sn-glycero-3-phosphocholine + hexadecanoyl-CoA = 1-hexadecanoyl-2-(9Z-octadecenoyl)-sn-glycero-3-phosphocholine + CoA; 2-(9Z-octadecenoyl)-sn-glycero-3-phosphocholine + octadecanoyl-CoA = 1-octadecanoyl-2-(9Z-octadecenoyl)-sn-glycero-3-phosphocholine + CoA; 2-(9Z-octadecenoyl)-sn-glycero-3-phosphocholine + (9Z)-octadecenoyl-CoA = 1,2-di-(9Z-octadecenoyl)-sn-glycero-3-phosphocholine + CoA; 2-(9Z-octadecenoyl)-sn-glycero-3-phosphocholine + (9Z,12Z)-octadecadienoyl-CoA = 1-(9Z,12Z-octadecadienoyl)-2-(9Z-octadecenoyl)-sn-glycero-3-phosphocholine + CoA; 2-(9Z-octadecenoyl)-sn-glycero-3-phosphoethanolamine + (9Z)-octadecenoyl-CoA = 1,2-di-(9Z-octadecenoyl)-sn-glycero-3-phosphoethanolamine + CoA; 2-(9Z-octadecenoyl)-sn-glycero-3-phospho-L-serine + (9Z)-octadecenoyl-CoA = 1,2-di-(9Z)-octadecenoyl-sn-glycero-3-phospho-L-serine + CoA
- Phospholipid phosphatase 4 (EC 3.1.3.4, 3.6.1.75), 2 proteins: a 1,2-diacyl-sn-glycerol 3-diphosphate + H2O = a 1,2-diacyl-sn-glycero-3-phosphate + phosphate + H(+); a 1,2-diacyl-sn-glycero-3-phosphate + H2O = a 1,2-diacyl-sn-glycerol + phosphate; 1,2-dioctanoyl-sn-glycero-3-diphosphate + H2O = 1,2-dioctanoyl-sn-glycero-3-phosphate + phosphate + H(+); 1,2-dioctanoyl-sn-glycero-3-phosphate + H2O = 1,2-dioctanoyl-sn-glycerol + phosphate; 1-(9Z-octadecenoyl)-sn-glycero-3-phosphate + H2O = 1-(9Z-octadecenoyl)-sn-glycerol + phosphate
- Lysophosphatidylcholine acyltransferase 2B (EC 2.3.1.-), 2 proteins
- Lysophospholipid acyltransferase LPCAT4 (EC 2.3.1.23, 2.3.1.n6, 2.3.1.121, 2.3.1.67, 2.3.1.n7), 2 proteins: a 1-acyl-sn-glycero-3-phosphoethanolamine + an acyl-CoA = a 1,2-diacyl-sn-glycero-3-phosphoethanolamine + CoA; a 1-O-(1Z-alkenyl)-sn-glycero-3-phosphoethanolamine + an acyl-CoA = a 1-O-(1Z-alkenyl)-2-acyl-sn-glycero-3-phosphoethanolamine + CoA; a 1-acyl-sn-glycero-3-phosphocholine + an acyl-CoA = a 1,2-diacyl-sn-glycero-3-phosphocholine + CoA; a 1-O-alkyl-sn-glycero-3-phosphocholine + acetyl-CoA = a 1-O-alkyl-2-acetyl-sn-glycero-3-phosphocholine + CoA; a 1-acyl-sn-glycero-3-phospho-L-serine + an acyl-CoA = a 1,2-diacyl-sn-glycero-3-phospho-L-serine + CoA
- Membrane-bound acylglycerophosphatidylinositol O-acyltransferase mboat7 (EC 2.3.1.-), 2 proteins: a 1-acyl-sn-glycero-3-phospho-(1D-myo-inositol) + (5Z,8Z,11Z,14Z)-eicosatetraenoyl-CoA = a 1-acyl-2-(5Z,8Z,11Z,14Z-eicosatetraenoyl)-sn-glycero-3-phospho-(1D-myo-inositol) + CoA; (5Z,8Z,11Z,14Z)-eicosatetraenoyl-CoA + 1-hexadecanoyl-sn-glycero-3-phosphocholine = 1-hexadecanoyl-2-(5Z,8Z,11Z,14Z-eicosatetraenoyl)-sn-glycero-3-phosphocholine + CoA; a 1-acyl-sn-glycero-3-phospho-(1D-myo-inositol) + an acyl-CoA = a 1,2-diacyl-sn-glycero-3-phospho-(1D-myo-inositol) + CoA; 1-octadecanoyl-sn-glycero-3-phospho-(1D-myo-inositol) + (5Z,8Z,11Z,14Z)-eicosatetraenoyl-CoA = 1-octadecanoyl-2-(5Z,8Z,11Z,14Z-eicosatetraenoyl)-sn-glycero-3-phospho-(1D-myo-inositol) + CoA
- Glycerol-3-phosphate acyltransferase 4 (EC 2.3.1.275), 2 proteins: an acyl phosphate + sn-glycerol 3-phosphate = a 1-acyl-sn-glycero-3-phosphate + phosphate
- Membrane-bound glycerophospholipid O-acyltransferase 1 (EC 2.3.1.-, 2.3.1.23, 2.3.1.n7, 2.3.1.n6), 2 proteins: a 1-acyl-sn-glycero-3-phospho-L-serine + an acyl-CoA = a 1,2-diacyl-sn-glycero-3-phospho-L-serine + CoA; a 1-acyl-sn-glycero-3-phosphocholine + an acyl-CoA = a 1,2-diacyl-sn-glycero-3-phosphocholine + CoA; a 1-acyl-sn-glycero-3-phosphoethanolamine + an acyl-CoA = a 1,2-diacyl-sn-glycero-3-phosphoethanolamine + CoA; 1-(9Z-octadecenoyl)-sn-glycero-3-phospho-L-serine + (9Z)-octadecenoyl-CoA = 1,2-di-(9Z)-octadecenoyl-sn-glycero-3-phospho-L-serine + CoA; 1-(9Z-octadecenoyl)-sn-glycero-3-phospho-L-serine + octadecanoyl-CoA = 1-(9Z-octadecenoyl)-2-octadecanoyl-sn-glycero-3-phospho-L-serine + CoA; 1-(9Z-octadecenoyl)-sn-glycero-3-phospho-L-serine + (9Z)-hexadecenoyl-CoA = 1-(9Z-octadecenoyl)-2-(9Z-hexadecenoyl)-sn-glycero-3-phospho-L-serine + CoA; 1-(9Z-octadecenoyl)-sn-glycero-3-phospho-L-serine + (9Z,12Z)-octadecadienoyl-CoA = 1-(9Z-octadecenoyl)-2-(9Z,12Z-octadienoyl)-sn-glycero-3-phospho-L-serine + CoA; 1-hexadecanoyl-sn-glycero-3-phosphocholine + (9Z)-octadecenoyl-CoA = 1-hexadecanoyl-2-(9Z-octadecenoyl)-sn-glycero-3-phosphocholine + CoA; a 1-O-(1Z-alkenyl)-sn-glycero-3-phosphoethanolamine + (9Z)-octadecenoyl-CoA = 1-O-(1Z)-alkenyl-2-(9Z)-octadecenoyl-sn-glycero-3-phosphoethanolamine + CoA; 1-octadecanoyl-sn-glycero-3-phosphoethanolamine + (9Z)-octadecenoyl-CoA = 1-octadecanoyl-2-(9Z-octadecenoyl)-sn-glycero-3-phosphoethanolamine + CoA; 1-(9Z-octadecenoyl)-sn-glycero-3-phosphoethanolamine + (9Z)-octadecenoyl-CoA = 1,2-di-(9Z-octadecenoyl)-sn-glycero-3-phosphoethanolamine + CoA; 1-hexadecanoyl-sn-glycero-3-phosphoethanolamine + (9Z)-octadecenoyl-CoA = 1-hexadecanoyl-2-(9Z-octadecenoyl)-sn-glycero-3-phosphoethanolamine + CoA; 1-(10Z-heptadecenoyl)-sn-glycero-3-phosphoethanolamine + hexadecanoyl-CoA = 1-(10Z-heptadecenoyl)-2-hexadecanoyl-sn-glycero-3-phosphoethanolamine + CoA; 1-(10Z-heptadecenoyl)-sn-glycero-3-phosphoethanolamine + (9Z)-octadecenoyl-CoA = 1-(10Z-heptadecenoyl)-2-(9Z-octadecenoyl)-sn-glycero-3-phosphoethanolamine + CoA
- 1-acyl-sn-glycerol-3-phosphate acyltransferase (EC 2.3.1.n4), 2 proteins: a fatty acyl-[ACP] + a 1-acyl-sn-glycero-3-phosphate = a 1,2-diacyl-sn-glycero-3-phosphate + holo-[ACP]
- Lysophospholipid acyltransferase (EC 2.3.1.23, 2.3.1.51, 2.3.1.n6, 2.3.1.n7), 1 protein: a 1-acyl-sn-glycero-3-phosphate + an acyl-CoA = a 1,2-diacyl-sn-glycero-3-phosphate + CoA; a 1-acyl-sn-glycero-3-phosphocholine + an acyl-CoA = a 1,2-diacyl-sn-glycero-3-phosphocholine + CoA; 1-acyl-sn-glycero-3-phospho-(1'-sn-glycerol) + an acyl-CoA = a 1,2-diacyl-sn-glycero-3-phospho-(1'-sn-glycerol) + CoA; a 1-acyl-sn-glycero-3-phospho-(1D-myo-inositol) + an acyl-CoA = a 1,2-diacyl-sn-glycero-3-phospho-(1D-myo-inositol) + CoA; a 1-acyl-sn-glycero-3-phospho-L-serine + an acyl-CoA = a 1,2-diacyl-sn-glycero-3-phospho-L-serine + CoA; a 1-acyl-sn-glycero-3-phosphoethanolamine + an acyl-CoA = a 1,2-diacyl-sn-glycero-3-phosphoethanolamine + CoA; 1-(9Z-octadecenoyl)-sn-glycero-3-phosphoethanolamine + (9Z)-octadecenoyl-CoA = 1,2-di-(9Z-octadecenoyl)-sn-glycero-3-phosphoethanolamine + CoA; 1-(9Z-octadecenoyl)-sn-glycero-3-phosphoethanolamine + (9Z)-hexadecenoyl-CoA = 1-(9Z)-octadecenoyl-2-(9Z)-hexadecenoyl-sn-glycero-3-phosphoethanolamine + CoA; 1-(9Z-octadecenoyl)-sn-glycero-3-phosphoethanolamine + hexadecanoyl-CoA = 1-(9Z-octadecenoyl)-2-hexadecanoyl-sn-glycero-3-phosphoethanolamine + CoA; 1-(9Z-octadecenoyl)-sn-glycero-3-phosphoethanolamine + tetradecanoyl-CoA = 1-(9Z)-octadecenoyl-2-tetradecanoyl-sn-glycero-3-phosphoethanolamine + CoA; 1-(9Z-octadecenoyl)-sn-glycero-3-phosphate + (9Z)-octadecenoyl-CoA = 1,2-di-(9Z-octadecenoyl)-sn-glycero-3-phosphate + CoA; (9Z)-hexadecenoyl-CoA + 1-hexadecanoyl-sn-glycero-3-phosphocholine = 1-hexadecanoyl-2-(9Z-hexadecenoyl)-sn-glycero-3-phosphocholine + CoA; 1-hexadecanoyl-sn-glycero-3-phosphocholine + (9Z)-octadecenoyl-CoA = 1-hexadecanoyl-2-(9Z-octadecenoyl)-sn-glycero-3-phosphocholine + CoA; 1-tetradecanoyl-sn-glycero-3-phosphoethanolamine + (9Z)-octadecenoyl-CoA = 1-tetradecanoyl-2-(9Z-octadecenoyl)-sn-glycero-3-phosphoethanolamine + CoA; 1-(9Z-octadecenoyl)-sn-glycero-3-phospho-L-serine + (9Z)-octadecenoyl-CoA = 1,2-di-(9Z)-octadecenoyl-sn-glycero-3-phospho-L-serine + CoA; a 1-acyl-sn-glycero-3-phospho-(1D-myo-inositol) + (9Z)-octadecenoyl-CoA = a 1-acyl-2-(9Z-octadecenoyl)-sn-glycero-3-phospho-(1D-myo-inositol) + CoA
- Lysophospholipid acyltransferase LPEAT1 (EC 2.3.1.23, 2.3.1.51, 2.3.1.n6, 2.3.1.n7), 1 protein: a 1-acyl-sn-glycero-3-phosphoethanolamine + an acyl-CoA = a 1,2-diacyl-sn-glycero-3-phosphoethanolamine + CoA; a 1-acyl-sn-glycero-3-phosphate + an acyl-CoA = a 1,2-diacyl-sn-glycero-3-phosphate + CoA; a 1-acyl-sn-glycero-3-phosphocholine + an acyl-CoA = a 1,2-diacyl-sn-glycero-3-phosphocholine + CoA; a 1-acyl-sn-glycero-3-phospho-L-serine + an acyl-CoA = a 1,2-diacyl-sn-glycero-3-phospho-L-serine + CoA
- Lysophospholipid acyltransferase LPEAT2 (EC 2.3.1.23, 2.3.1.n6, 2.3.1.n7), 1 protein: a 1-acyl-sn-glycero-3-phosphoethanolamine + an acyl-CoA = a 1,2-diacyl-sn-glycero-3-phosphoethanolamine + CoA; a 1-acyl-sn-glycero-3-phosphocholine + an acyl-CoA = a 1,2-diacyl-sn-glycero-3-phosphocholine + CoA; a 1-acyl-sn-glycero-3-phospho-L-serine + an acyl-CoA = a 1,2-diacyl-sn-glycero-3-phospho-L-serine + CoA
- Membrane-bound glycerophospholipid O-acyltransferase 2 (EC 2.3.1.-, 2.3.1.23, 2.3.1.n7), 1 protein: a 1-acyl-sn-glycero-3-phosphocholine + an acyl-CoA = a 1,2-diacyl-sn-glycero-3-phosphocholine + CoA; a 1-acyl-sn-glycero-3-phosphoethanolamine + an acyl-CoA = a 1,2-diacyl-sn-glycero-3-phosphoethanolamine + CoA; a 1-O-(1Z-alkenyl)-sn-glycero-3-phosphocholine + (9Z)-octadecenoyl-CoA = 1-O-(1Z)-alkenyl-2-(9Z)-octadecenoyl-sn-glycero-3-phosphocholine + CoA; a 1-O-(1Z-alkenyl)-sn-glycero-3-phosphoethanolamine + (9Z)-octadecenoyl-CoA = 1-O-(1Z)-alkenyl-2-(9Z)-octadecenoyl-sn-glycero-3-phosphoethanolamine + CoA; 1-octadecanoyl-sn-glycero-3-phosphoethanolamine + (9Z)-octadecenoyl-CoA = 1-octadecanoyl-2-(9Z-octadecenoyl)-sn-glycero-3-phosphoethanolamine + CoA; 1-octadecanoyl-sn-glycero-3-phosphocholine + (9Z)-octadecenoyl-CoA = 1-octadecanoyl-2-(9Z-octadecenoyl)-sn-glycero-3-phosphocholine + CoA; 1-(9Z-octadecenoyl)-sn-glycero-3-phosphoethanolamine + (9Z)-octadecenoyl-CoA = 1,2-di-(9Z-octadecenoyl)-sn-glycero-3-phosphoethanolamine + CoA; 1-hexadecanoyl-sn-glycero-3-phosphoethanolamine + (9Z)-octadecenoyl-CoA = 1-hexadecanoyl-2-(9Z-octadecenoyl)-sn-glycero-3-phosphoethanolamine + CoA; 1-hexadecanoyl-sn-glycero-3-phosphocholine + (9Z)-octadecenoyl-CoA = 1-hexadecanoyl-2-(9Z-octadecenoyl)-sn-glycero-3-phosphocholine + CoA; (9Z)-hexadecenoyl-CoA + 1-hexadecanoyl-sn-glycero-3-phosphocholine = 1-hexadecanoyl-2-(9Z-hexadecenoyl)-sn-glycero-3-phosphocholine + CoA; 1-hexadecanoyl-sn-glycero-3-phosphoethanolamine + (9Z)-hexadecenoyl-CoA = 1-hexadecanoyl-2-(9Z)-hexadecenoyl-sn-glycero-3-phosphoethanolamine + CoA; (9Z,12Z)-octadecadienoyl-CoA + 1-hexadecanoyl-sn-glycero-3-phosphocholine = 1-hexadecanoyl-2-(9Z,12Z-octadecadienoyl)-sn-glycero-3-phosphocholine + CoA
- Membrane-bound acylglycerophosphatidylinositol O-acyltransferase mboa-7 (EC 2.3.1.-), 1 protein: 1-octadecanoyl-sn-glycero-3-phospho-(1D-myo-inositol) + (5Z,8Z,11Z,14Z,17Z)-eicosapentaenoyl-CoA = 1-octadecanoyl-2-(5Z,8Z,11Z,14Z,17Z-eicosapentaenoyl)-sn-glycero-3-phospho-(1D-myo-inositol) + CoA; a 1-acyl-sn-glycero-3-phospho-(1D-myo-inositol) + (5Z,8Z,11Z,14Z,17Z)-eicosapentaenoyl-CoA = a 1-acyl-2-(5Z,8Z,11Z,14Z,17Z-eicosapentaenoyl)-sn-glycero-3-phospho-(1D-myo-inositol) + CoA; a 1-acyl-sn-glycero-3-phospho-(1D-myo-inositol) + (5Z,8Z,11Z,14Z)-eicosatetraenoyl-CoA = a 1-acyl-2-(5Z,8Z,11Z,14Z-eicosatetraenoyl)-sn-glycero-3-phospho-(1D-myo-inositol) + CoA
- Lysophosphatidylcholine acyltransferase (EC 2.3.1.23), 1 protein: a 1-acyl-sn-glycero-3-phosphocholine + an acyl-CoA = a 1,2-diacyl-sn-glycero-3-phosphocholine + CoA
- Membrane-bound acylglycerophosphatidylinositol O-acyltransferase frj (EC 2.3.1.-, 2.3.1.23, 2.3.1.n6, 2.3.1.n7), 1 protein: a 1-acyl-sn-glycero-3-phospho-(1D-myo-inositol) + (5Z,8Z,11Z,14Z)-eicosatetraenoyl-CoA = a 1-acyl-2-(5Z,8Z,11Z,14Z-eicosatetraenoyl)-sn-glycero-3-phospho-(1D-myo-inositol) + CoA; a 1-acyl-sn-glycero-3-phosphocholine + an acyl-CoA = a 1,2-diacyl-sn-glycero-3-phosphocholine + CoA; (9Z)-hexadecenoyl-CoA + 1-hexadecanoyl-sn-glycero-3-phosphocholine = 1-hexadecanoyl-2-(9Z-hexadecenoyl)-sn-glycero-3-phosphocholine + CoA; a 1-acyl-sn-glycero-3-phospho-L-serine + an acyl-CoA = a 1,2-diacyl-sn-glycero-3-phospho-L-serine + CoA; 1-(9Z-octadecenoyl)-sn-glycero-3-phospho-L-serine + (9Z)-hexadecenoyl-CoA = 1-(9Z-octadecenoyl)-2-(9Z-hexadecenoyl)-sn-glycero-3-phospho-L-serine + CoA; a 1-acyl-sn-glycero-3-phosphoethanolamine + an acyl-CoA = a 1,2-diacyl-sn-glycero-3-phosphoethanolamine + CoA; 1-hexadecanoyl-sn-glycero-3-phosphoethanolamine + (9Z)-hexadecenoyl-CoA = 1-hexadecanoyl-2-(9Z)-hexadecenoyl-sn-glycero-3-phosphoethanolamine + CoA
- Lysophospholipid acyltransferase 5 (EC 2.3.1.23, 2.3.1.n6), 1 protein: a 1-acyl-sn-glycero-3-phospho-L-serine + an acyl-CoA = a 1,2-diacyl-sn-glycero-3-phospho-L-serine + CoA; 1-(9Z-octadecenoyl)-sn-glycero-3-phospho-L-serine + (9Z)-hexadecenoyl-CoA = 1-(9Z-octadecenoyl)-2-(9Z-hexadecenoyl)-sn-glycero-3-phospho-L-serine + CoA; a 1-acyl-sn-glycero-3-phosphocholine + an acyl-CoA = a 1,2-diacyl-sn-glycero-3-phosphocholine + CoA; 1-hexadecanoyl-sn-glycero-3-phosphocholine + (9Z)-octadecenoyl-CoA = 1-hexadecanoyl-2-(9Z-octadecenoyl)-sn-glycero-3-phosphocholine + CoA; (9Z,12Z)-octadecadienoyl-CoA + 1-hexadecanoyl-sn-glycero-3-phosphocholine = 1-hexadecanoyl-2-(9Z,12Z-octadecadienoyl)-sn-glycero-3-phosphocholine + CoA; (5Z,8Z,11Z,14Z)-eicosatetraenoyl-CoA + 1-hexadecanoyl-sn-glycero-3-phosphocholine = 1-hexadecanoyl-2-(5Z,8Z,11Z,14Z-eicosatetraenoyl)-sn-glycero-3-phosphocholine + CoA; (9Z)-hexadecenoyl-CoA + 1-hexadecanoyl-sn-glycero-3-phosphocholine = 1-hexadecanoyl-2-(9Z-hexadecenoyl)-sn-glycero-3-phosphocholine + CoA
- Lysophospholipid acyltransferase 6 (EC 2.3.1.-, 2.3.1.23, 2.3.1.n6, 2.3.1.n7), 1 protein: a 1-acyl-sn-glycero-3-phospho-L-serine + an acyl-CoA = a 1,2-diacyl-sn-glycero-3-phospho-L-serine + CoA; 1-(9Z-octadecenoyl)-sn-glycero-3-phospho-L-serine + (9Z)-hexadecenoyl-CoA = 1-(9Z-octadecenoyl)-2-(9Z-hexadecenoyl)-sn-glycero-3-phospho-L-serine + CoA; 1-(9Z-octadecenoyl)-sn-glycero-3-phospho-L-serine + (9Z)-octadecenoyl-CoA = 1,2-di-(9Z)-octadecenoyl-sn-glycero-3-phospho-L-serine + CoA; a 1-acyl-sn-glycero-3-phosphocholine + an acyl-CoA = a 1,2-diacyl-sn-glycero-3-phosphocholine + CoA; 1-hexadecanoyl-sn-glycero-3-phosphocholine + (9Z)-octadecenoyl-CoA = 1-hexadecanoyl-2-(9Z-octadecenoyl)-sn-glycero-3-phosphocholine + CoA; (9Z)-hexadecenoyl-CoA + 1-hexadecanoyl-sn-glycero-3-phosphocholine = 1-hexadecanoyl-2-(9Z-hexadecenoyl)-sn-glycero-3-phosphocholine + CoA; a 1-acyl-sn-glycero-3-phosphoethanolamine + an acyl-CoA = a 1,2-diacyl-sn-glycero-3-phosphoethanolamine + CoA; 1-hexadecanoyl-sn-glycero-3-phosphoethanolamine + (9Z)-octadecenoyl-CoA = 1-hexadecanoyl-2-(9Z-octadecenoyl)-sn-glycero-3-phosphoethanolamine + CoA; 1-hexadecanoyl-sn-glycero-3-phosphoethanolamine + (9Z,12Z)-octadecadienoyl-CoA = 1-hexadecanoyl-2-(9Z,12Z-octadecadienoyl)-sn-glycero-3-phosphoethanolamine + CoA; 1-hexadecanoyl-sn-glycero-3-phosphoethanolamine + (9Z)-hexadecenoyl-CoA = 1-hexadecanoyl-2-(9Z)-hexadecenoyl-sn-glycero-3-phosphoethanolamine + CoA; 1-(9Z-octadecenoyl)-sn-glycero-3-phospho-(1'-sn-glycerol) + (9Z)-octadecenoyl-CoA = 1,2-di-(9Z-octadecenoyl)-sn-glycero-3-phospho-(1'-sn-glycerol) + CoA
- Membrane-bound acylglycerophosphatidylinositol O-acyltransferase mboa-7 (EC 2.3.1.-, 2.3.1.n4), 1 protein: a 1-acyl-sn-glycero-3-phospho-(1D-myo-inositol) + an acyl-CoA = a 1,2-diacyl-sn-glycero-3-phospho-(1D-myo-inositol) + CoA; a fatty acyl-[ACP] + a 1-acyl-sn-glycero-3-phosphate = a 1,2-diacyl-sn-glycero-3-phosphate + holo-[ACP]
- Putative phosphate acyltransferase (EC 2.3.1.274), 1 protein: a fatty acyl-[ACP] + phosphate = an acyl phosphate + holo-[ACP]
- Glycerol-3-phosphate acyltransferase 5 (EC 2.3.1.275), 1 protein: an acyl phosphate + sn-glycerol 3-phosphate = a 1-acyl-sn-glycero-3-phosphate + phosphate
- Probable glycerol-3-phosphate acyltransferase (EC 2.3.1.15, 2.3.1.n5), 1 protein: sn-glycerol 3-phosphate + an acyl-CoA = a 1-acyl-sn-glycero-3-phosphate + CoA; a fatty acyl-[ACP] + sn-glycerol 3-phosphate = a 1-acyl-sn-glycero-3-phosphate + holo-[ACP]
